NRAS: innate immunity interactions
Curated in InnateDB. Organism: Homo sapiens.

BCL6 interacts with NRAS (physical association; NRAS dna). chromatin immunoprecipitation assay, germinal center B cell, tonsil, PMID 19965633